Ortholog: receptor-interacting serine/threonine-protein kinase 1
KEGG ortholog K02861
Symbol: RIPK1, RIP1
EC: 2.7.11.1

[Pathways]
- NF-kappa B signaling pathway (map04064)
- Apoptosis (map04210)
- Necroptosis (map04217)
- Toll-like receptor signaling pathway (map04620)
- NOD-like receptor signaling pathway (map04621)
- RIG-I-like receptor signaling pathway (map04622)
- Cytosolic DNA-sensing pathway (map04623)
- TNF signaling pathway (map04668)
- Alcoholic liver disease (map04936)
- Pathogenic Escherichia coli infection (map05130)
- Shigellosis (map05131)
- Salmonella infection (map05132)
- Hepatitis C (map05160)
- Human cytomegalovirus infection (map05163)
- Epstein-Barr virus infection (map05169)
- Human immunodeficiency virus 1 infection (map05170)

[Diseases]
- Disorders of innate immunity (H02525)
- Autoinflammation with episodic fever and lymphadenopathy (H02620)

[Functional classification]
- KEGG Orthology (KO) > Brite Hierarchies > Protein families: metabolism > Protein kinases
- Enzymes > 2. Transferases > 2.7  Transferring phosphorus-containing groups > 2.7.11  Protein-serine/threonine kinases > 2.7.11.1  non-specific serine/threonine protein kinase
- Protein kinases > Serine/threonine kinases: TKL group > RIPK family [OT]

[Genes in model organisms]
- Homo sapiens (human): RIPK1
- Mus musculus (house mouse): Ripk1
- Rattus norvegicus (rat): Ripk1
- Danio rerio (zebrafish): ripk1l

[References]
- Cho YS et al. Phosphorylation-driven assembly of the RIP1-RIP3 complex regulates programmed necrosis and virus-induced inflammation. Cell 137:1112-23 (2009) doi:10.1016/j.cell.2009.05.037
- Hsu H et al. TNF-dependent recruitment of the protein kinase RIP to the TNF receptor-1 signaling complex. Immunity 4:387-96 (1996) PMID:8612133
